Streptozocin (part 14 of 25)
Rattus norvegicus, Comparative Toxicogenomics Database, MeSH D013311

- Acetates inhibits the reaction [[[Streptozocin co-treated with Fructose] affects cholesterol metabolic process] which results in increased abundance of Cholesterol], in Ovary (PMID 34656705)
- bisacurone inhibits the reaction [[[Dietary Sugars co-treated with Dietary Fats co-treated with Streptozocin] affects cholesterol metabolic process] which results in increased abundance of Cholesterol], in Plasma (PMID 36510688)
- crocin inhibits the reaction [[[Streptozocin co-treated with Dietary Fats] affects cholesterol metabolic process] which results in decreased abundance of Cholesterol, HDL], in Blood (PMID 33021114)
- crocin inhibits the reaction [[[Streptozocin co-treated with Dietary Fats] affects cholesterol metabolic process] which results in increased abundance of Cholesterol], in Blood (PMID 33021114)
- crocin inhibits the reaction [[[Streptozocin co-treated with Dietary Fats] affects cholesterol metabolic process] which results in increased abundance of Cholesterol, LDL], in Blood (PMID 33021114)
- crocin promotes the reaction [Quercetin inhibits the reaction [[[Streptozocin co-treated with Dietary Fats] affects cholesterol metabolic process] which results in decreased abundance of Cholesterol, HDL]], in Blood (PMID 33021114)
- crocin promotes the reaction [Quercetin inhibits the reaction [[[Streptozocin co-treated with Dietary Fats] affects cholesterol metabolic process] which results in increased abundance of Cholesterol]], in Blood (PMID 33021114)
- crocin promotes the reaction [Quercetin inhibits the reaction [[[Streptozocin co-treated with Dietary Fats] affects cholesterol metabolic process] which results in increased abundance of Cholesterol, LDL]], in Blood (PMID 33021114)
- [Dietary Fats co-treated with Streptozocin] affects cholesterol metabolic process, in Serum (PMID 36169646)
- [[Dietary Fats co-treated with Streptozocin] affects cholesterol metabolic process] which results in decreased abundance of Cholesterol, HDL, in Serum (PMID 36169646)
- [[Dietary Fats co-treated with Streptozocin] affects cholesterol metabolic process] which results in increased abundance of Cholesterol, in Serum (PMID 36169646)
- [[Dietary Fats co-treated with Streptozocin] affects cholesterol metabolic process] which results in increased abundance of Cholesterol, LDL, in Serum (PMID 36169646)
- [Dietary Sugars co-treated with Dietary Fats co-treated with Streptozocin] affects cholesterol metabolic process, in Plasma (PMID 36510688)
- [[Dietary Sugars co-treated with Dietary Fats co-treated with Streptozocin] affects cholesterol metabolic process] which results in increased abundance of Cholesterol, in Plasma (PMID 36510688)
- Dimethyl Fumarate inhibits the reaction [[Streptozocin co-treated with Dietary Fats] affects cholesterol metabolic process], in Plasma (PMID 36999408)
- Diosgenin inhibits the reaction [[Streptozocin affects cholesterol metabolic process] which results in decreased abundance of Cholesterol, HDL], in Plasma (PMID 35305976)
- Diosgenin inhibits the reaction [[Streptozocin affects cholesterol metabolic process] which results in increased abundance of Cholesterol], in Plasma (PMID 35305976)
- Diosgenin inhibits the reaction [[Streptozocin affects cholesterol metabolic process] which results in increased abundance of Cholesterol], in Aorta (PMID 35305976)
- Diosgenin inhibits the reaction [[Streptozocin affects cholesterol metabolic process] which results in increased abundance of Cholesterol, LDL], in Plasma (PMID 35305976)
- Diosgenin inhibits the reaction [[Streptozocin affects cholesterol metabolic process] which results in increased abundance of Cholesterol, VLDL], in Plasma (PMID 35305976)
- diphenyldiselenide inhibits the reaction [[Streptozocin affects cholesterol metabolic process] which results in decreased abundance of Cholesterol, HDL], in Serum (PMID 33639173)
- diphenyldiselenide inhibits the reaction [[Streptozocin affects cholesterol metabolic process] which results in increased abundance of Cholesterol], in Serum (PMID 33639173)
- eupafolin inhibits the reaction [[[Streptozocin co-treated with Niacinamide] affects cholesterol metabolic process] which results in increased abundance of Cholesterol], in Serum (PMID 37566541)
- [Glyburide co-treated with Dimethyl Fumarate] inhibits the reaction [[Streptozocin co-treated with Dietary Fats] affects cholesterol metabolic process], in Plasma (PMID 36999408)
- Glyburide inhibits the reaction [[[Dietary Sugars co-treated with Dietary Fats co-treated with Streptozocin] affects cholesterol metabolic process] which results in increased abundance of Cholesterol], in Plasma (PMID 36510688)
- Glyburide inhibits the reaction [[Streptozocin co-treated with Dietary Fats] affects cholesterol metabolic process], in Plasma (PMID 36999408)
- mangiferin inhibits the reaction [[Streptozocin affects cholesterol metabolic process] which results in decreased abundance of Cholesterol, HDL], in Plasma (PMID 37044004)
- mangiferin inhibits the reaction [[Streptozocin affects cholesterol metabolic process] which results in increased abundance of Cholesterol], in Plasma (PMID 37044004)
- mangiferin inhibits the reaction [[Streptozocin affects cholesterol metabolic process] which results in increased abundance of Cholesterol, LDL], in Plasma (PMID 37044004)
- Metformin inhibits the reaction [[Streptozocin affects cholesterol metabolic process] which results in decreased abundance of Cholesterol, HDL], in Serum (PMID 33639173)
- Metformin inhibits the reaction [[Streptozocin affects cholesterol metabolic process] which results in increased abundance of Cholesterol], in Serum (PMID 33639173)
- Metformin inhibits the reaction [[[Streptozocin co-treated with Coconut Oil co-treated with Cholesterol] affects cholesterol metabolic process] which results in increased abundance of Cholesterol], in Plasma (PMID 31877369)
- Metformin inhibits the reaction [[Streptozocin co-treated with Dietary Fats] affects cholesterol metabolic process], in Plasma (PMID 36999408)
- Metformin inhibits the reaction [[[Streptozocin co-treated with Dietary Fats] affects cholesterol metabolic process] which results in decreased abundance of Cholesterol, HDL], in Blood (PMID 33021114)
- Metformin inhibits the reaction [[[Streptozocin co-treated with Dietary Fats] affects cholesterol metabolic process] which results in increased abundance of Cholesterol], in Blood (PMID 33021114)
- Metformin inhibits the reaction [[[Streptozocin co-treated with Dietary Fats] affects cholesterol metabolic process] which results in increased abundance of Cholesterol, LDL], in Blood (PMID 33021114)
- myrtenol inhibits the reaction [[Streptozocin affects cholesterol metabolic process] which results in increased abundance of Cholesterol], in Serum (PMID 34477272)
- nerolidol inhibits the reaction [[[Dietary Fats co-treated with Streptozocin] affects cholesterol metabolic process] which results in decreased abundance of Cholesterol, HDL], in Serum (PMID 36169646)
- nerolidol inhibits the reaction [[[Dietary Fats co-treated with Streptozocin] affects cholesterol metabolic process] which results in increased abundance of Cholesterol], in Serum (PMID 36169646)
- nerolidol inhibits the reaction [[[Dietary Fats co-treated with Streptozocin] affects cholesterol metabolic process] which results in increased abundance of Cholesterol, LDL], in Serum (PMID 36169646)
- nuciferine inhibits the reaction [[Streptozocin affects cholesterol metabolic process] which results in increased abundance of Cholesterol], in Plasma (PMID 33817209)
- nuciferine inhibits the reaction [[Streptozocin affects cholesterol metabolic process] which results in increased abundance of Cholesterol], in Liver (PMID 33817209)
- Pioglitazone inhibits the reaction [[Streptozocin affects cholesterol metabolic process] which results in decreased abundance of Cholesterol, HDL], in Plasma (PMID 37044004)
- Pioglitazone inhibits the reaction [[Streptozocin affects cholesterol metabolic process] which results in increased abundance of Cholesterol], in Plasma (PMID 37044004)
- Pioglitazone inhibits the reaction [[Streptozocin affects cholesterol metabolic process] which results in increased abundance of Cholesterol, LDL], in Plasma (PMID 37044004)
- Plant Extracts inhibits the reaction [[[Streptozocin co-treated with Coconut Oil co-treated with Cholesterol] affects cholesterol metabolic process] which results in increased abundance of Cholesterol], in Plasma (PMID 31877369)
- Quercetin inhibits the reaction [[[Streptozocin co-treated with Dietary Fats] affects cholesterol metabolic process] which results in decreased abundance of Cholesterol, HDL], in Blood (PMID 33021114)
- Quercetin inhibits the reaction [[[Streptozocin co-treated with Dietary Fats] affects cholesterol metabolic process] which results in increased abundance of Cholesterol], in Blood (PMID 33021114)
- Quercetin inhibits the reaction [[[Streptozocin co-treated with Dietary Fats] affects cholesterol metabolic process] which results in increased abundance of Cholesterol, LDL], in Blood (PMID 33021114)
- Quercetin inhibits the reaction [[[Streptozocin co-treated with Niacinamide] affects cholesterol metabolic process] which results in increased abundance of Cholesterol], in Serum (PMID 37566541)
- Quercetin promotes the reaction [crocin inhibits the reaction [[[Streptozocin co-treated with Dietary Fats] affects cholesterol metabolic process] which results in decreased abundance of Cholesterol, HDL]], in Blood (PMID 33021114)
- Quercetin promotes the reaction [crocin inhibits the reaction [[[Streptozocin co-treated with Dietary Fats] affects cholesterol metabolic process] which results in increased abundance of Cholesterol]], in Blood (PMID 33021114)
- Streptozocin affects cholesterol metabolic process, in Serum (PMID 33639173, 34477272, 36627075)
- Streptozocin affects cholesterol metabolic process, in Liver (PMID 33817209)
- Streptozocin affects cholesterol metabolic process, in Plasma (PMID 33817209, 35305976, 37044004)
- Streptozocin affects cholesterol metabolic process, in Aorta (PMID 35305976)
- [Streptozocin affects cholesterol metabolic process] which results in decreased abundance of Cholesterol, HDL, in Serum (PMID 33639173, 36627075, 36650709)
- [Streptozocin affects cholesterol metabolic process] which results in decreased abundance of Cholesterol, HDL, in Plasma (PMID 35305976, 37044004)
- [Streptozocin affects cholesterol metabolic process] which results in increased abundance of Cholesterol, in Serum (PMID 33639173, 34477272, 36627075)
- [Streptozocin affects cholesterol metabolic process] which results in increased abundance of Cholesterol, in Liver (PMID 33817209)
- [Streptozocin affects cholesterol metabolic process] which results in increased abundance of Cholesterol, in Plasma (PMID 33817209, 35305976, 37044004)
- [Streptozocin affects cholesterol metabolic process] which results in increased abundance of Cholesterol, in Aorta (PMID 35305976)
- [Streptozocin affects cholesterol metabolic process] which results in increased abundance of Cholesterol, LDL, in Serum (PMID 36627075, 36650709)
- [Streptozocin affects cholesterol metabolic process] which results in increased abundance of Cholesterol, LDL, in Plasma (PMID 35305976, 37044004)
- [Streptozocin affects cholesterol metabolic process] which results in increased abundance of Cholesterol, VLDL, in Plasma (PMID 35305976)
- [Streptozocin affects cholesterol metabolic process] which results in increased abundance of Cholesterol, VLDL, in Serum (PMID 36650709)
- [Streptozocin co-treated with Coconut Oil co-treated with Cholesterol] affects cholesterol metabolic process, in Plasma (PMID 31877369)
- [[Streptozocin co-treated with Coconut Oil co-treated with Cholesterol] affects cholesterol metabolic process] which results in increased abundance of Cholesterol, in Plasma (PMID 31877369)
- [Streptozocin co-treated with Dietary Fats] affects cholesterol metabolic process, in Serum (PMID 37054934)
- [Streptozocin co-treated with Dietary Fats] affects cholesterol metabolic process, in Plasma (PMID 36999408)
- [Streptozocin co-treated with Dietary Fats] affects cholesterol metabolic process, in Blood (PMID 33021114)
- [[Streptozocin co-treated with Dietary Fats] affects cholesterol metabolic process] which results in decreased abundance of Cholesterol, HDL, in Blood (PMID 33021114)
- [[Streptozocin co-treated with Dietary Fats] affects cholesterol metabolic process] which results in increased abundance of Cholesterol, in Serum (PMID 37054934)
- [[Streptozocin co-treated with Dietary Fats] affects cholesterol metabolic process] which results in increased abundance of Cholesterol, in Blood (PMID 33021114)
- [[Streptozocin co-treated with Dietary Fats] affects cholesterol metabolic process] which results in increased abundance of Cholesterol, LDL, in Serum (PMID 37054934)
- [[Streptozocin co-treated with Dietary Fats] affects cholesterol metabolic process] which results in increased abundance of Cholesterol, LDL, in Blood (PMID 33021114)
- [Streptozocin co-treated with Fructose] affects cholesterol metabolic process, in Plasma (PMID 34656705)
- [Streptozocin co-treated with Fructose] affects cholesterol metabolic process, in Hypothalamus (PMID 34656705)
- [Streptozocin co-treated with Fructose] affects cholesterol metabolic process, in Ovary (PMID 34656705)
- [[Streptozocin co-treated with Fructose] affects cholesterol metabolic process] which results in increased abundance of Cholesterol, in Plasma (PMID 34656705)
- [[Streptozocin co-treated with Fructose] affects cholesterol metabolic process] which results in increased abundance of Cholesterol, in Hypothalamus (PMID 34656705)
- [[Streptozocin co-treated with Fructose] affects cholesterol metabolic process] which results in increased abundance of Cholesterol, in Ovary (PMID 34656705)
- [Streptozocin co-treated with Niacinamide] affects cholesterol metabolic process, in Serum (PMID 37566541)
- [[Streptozocin co-treated with Niacinamide] affects cholesterol metabolic process] which results in increased abundance of Cholesterol, in Serum (PMID 37566541)
- Tribulus extract inhibits the reaction [[Streptozocin affects cholesterol metabolic process] which results in decreased abundance of Cholesterol, HDL], in Serum (PMID 36627075)
- Tribulus extract inhibits the reaction [[Streptozocin affects cholesterol metabolic process] which results in increased abundance of Cholesterol], in Serum (PMID 36627075)
- Tribulus extract inhibits the reaction [[Streptozocin affects cholesterol metabolic process] which results in increased abundance of Cholesterol, LDL], in Serum (PMID 36627075)
- Resveratrol inhibits the reaction [Streptozocin affects citrate metabolic process] (PMID 25050809)
- Streptozocin affects citrate metabolic process (PMID 25050809)
- crocin inhibits the reaction [Streptozocin results in increased collagen biosynthetic process], in Kidney (PMID 29409856)
- Gallic Acid inhibits the reaction [Streptozocin results in increased collagen biosynthetic process], in Kidney (PMID 29331653)
- Streptozocin results in increased collagen biosynthetic process, in Kidney (PMID 29331653, 29409856)
- 7,3'-dihydroxy-4'-methoxyisoflavone inhibits the reaction [[[Dietary Fats co-treated with Streptozocin] affects glomerular basement membrane development] which results in increased collagen fibril organization], in Kidney (PMID 31726037)
- 7-hydroxycoumarin inhibits the reaction [Streptozocin results in increased collagen fibril organization], in Myocardium (PMID 36650709)
- baicalin inhibits the reaction [[Streptozocin results in decreased collagen fibril organization] which results in decreased abundance of Hydroxyproline], in Skin (PMID 34414639)
- bisacurone inhibits the reaction [[Dietary Sugars co-treated with Dietary Fats co-treated with Streptozocin] results in increased collagen fibril organization], in Kidney (PMID 36510688)
- chebulagic acid inhibits the reaction [[Dietary Fats co-treated with Streptozocin] results in increased collagen fibril organization], in Liver (PMID 34470562)
- dapagliflozin affects the reaction [Streptozocin results in increased collagen fibril organization], in Kidney (PMID 37352119)
- dapagliflozin inhibits the reaction [[Dietary Fats co-treated with Streptozocin] results in increased collagen fibril organization], in Myocytes, Cardiac (PMID 34391751)
- [[Dietary Fats co-treated with Streptozocin] affects glomerular basement membrane development] which results in increased collagen fibril organization, in Kidney (PMID 31726037)
- [Dietary Fats co-treated with Streptozocin] affects the reaction [Ovalbumin results in increased collagen fibril organization], in Lung (PMID 36547818)
- [Dietary Fats co-treated with Streptozocin] results in increased collagen fibril organization, in Myocytes, Cardiac (PMID 34391751)
- [Dietary Fats co-treated with Streptozocin] results in increased collagen fibril organization, in Liver (PMID 34470562)
- [Dietary Sugars co-treated with Dietary Fats co-treated with Streptozocin] results in increased collagen fibril organization, in Kidney (PMID 36510688)
- Eugenol inhibits the reaction [Streptozocin results in increased collagen fibril organization], in Testis (PMID 38047382)
- Eugenol inhibits the reaction [Streptozocin results in increased collagen fibril organization], in Epididymis (PMID 38047382)
- Glyburide inhibits the reaction [[Dietary Sugars co-treated with Dietary Fats co-treated with Streptozocin] results in increased collagen fibril organization], in Kidney (PMID 36510688)
- INS1 protein inhibits the reaction [Streptozocin results in increased collagen fibril organization], in Heart (PMID 29682576)
- Streptozocin results in decreased collagen fibril organization, in Skin (PMID 34414639)
- [Streptozocin results in decreased collagen fibril organization] which results in decreased abundance of Hydroxyproline, in Skin (PMID 34414639)
- Streptozocin results in increased collagen fibril organization, in Kidney (PMID 37352119)
- Streptozocin results in increased collagen fibril organization, in Myocardium (PMID 36650709)
- Streptozocin results in increased collagen fibril organization, in Heart (PMID 29682576)
- Streptozocin results in increased collagen fibril organization, in Testis (PMID 38047382)
- Streptozocin results in increased collagen fibril organization, in Epididymis (PMID 38047382)
- allyl isothiocyanate inhibits the reaction [Streptozocin promotes the reaction [Dietary Fats results in increased creatine biosynthetic process]], in Serum (PMID 30927557)
- Streptozocin promotes the reaction [Dietary Fats results in increased creatine biosynthetic process], in Serum (PMID 30927557)
- 7-hydroxycoumarin inhibits the reaction [Streptozocin results in increased creatine kinase activity], in Serum (PMID 36650709)
- Streptozocin results in increased creatine kinase activity, in Serum (PMID 36650709)
- 4-hydroxyphenylglycine inhibits the reaction [[Streptozocin affects creatinine metabolic process] which results in increased abundance of Creatinine], in Serum (PMID 35072544)
- bisacurone inhibits the reaction [[[Dietary Sugars co-treated with Dietary Fats co-treated with Streptozocin] affects creatinine metabolic process] which results in increased abundance of Creatinine], in Serum (PMID 36510688)
- crocin inhibits the reaction [Streptozocin affects creatinine metabolic process], in Serum (PMID 29409856)
- dapagliflozin inhibits the reaction [[[Dietary Fats co-treated with Streptozocin] affects creatinine metabolic process] which results in increased abundance of Creatinine], in Serum (PMID 34391751)
- dapagliflozin inhibits the reaction [[Streptozocin affects creatinine metabolic process] which results in increased abundance of Creatinine], in Serum (PMID 37352119)
- dapagliflozin inhibits the reaction [[Streptozocin co-treated with Fructose] results in decreased creatinine metabolic process], in Blood (PMID 30551545)
- dapagliflozin inhibits the reaction [[[Streptozocin co-treated with Fructose] results in decreased creatinine metabolic process] which results in increased abundance of Creatinine], in Blood (PMID 30551545)
- [Dietary Fats co-treated with Streptozocin] affects creatinine metabolic process, in Serum (PMID 29614383, 34391751)
- [[Dietary Fats co-treated with Streptozocin] affects creatinine metabolic process] which results in increased abundance of Creatinine, in Serum (PMID 34391751)
- [Dietary Sugars co-treated with Dietary Fats co-treated with Streptozocin] affects creatinine metabolic process, in Serum (PMID 36510688)
- [[Dietary Sugars co-treated with Dietary Fats co-treated with Streptozocin] affects creatinine metabolic process] which results in increased abundance of Creatinine, in Serum (PMID 36510688)
- diphenyldiselenide inhibits the reaction [[Streptozocin affects creatinine metabolic process] which results in increased abundance of Creatinine], in Serum (PMID 33639173)
- Ellagic Acid inhibits the reaction [[Streptozocin affects creatinine metabolic process] which results in increased abundance of Creatinine], in Serum (PMID 34661493)
- Gallic Acid inhibits the reaction [Streptozocin affects creatinine metabolic process], in Plasma (PMID 29331653)
- Glyburide inhibits the reaction [[[Dietary Sugars co-treated with Dietary Fats co-treated with Streptozocin] affects creatinine metabolic process] which results in increased abundance of Creatinine], in Serum (PMID 36510688)
- hesperetin inhibits the reaction [[[Streptozocin co-treated with Dietary Fats] affects creatinine metabolic process] which results in increased abundance of Creatinine], in Serum (PMID 34922902)
- Metformin inhibits the reaction [[Dietary Fats co-treated with Streptozocin] affects creatinine metabolic process], in Serum (PMID 29614383)
- Metformin inhibits the reaction [[Streptozocin affects creatinine metabolic process] which results in increased abundance of Creatinine], in Serum (PMID 33639173)
- Metformin inhibits the reaction [[Streptozocin co-treated with Fructose] results in decreased creatinine metabolic process], in Blood (PMID 30551545)
- Metformin inhibits the reaction [[[Streptozocin co-treated with Fructose] results in decreased creatinine metabolic process] which results in increased abundance of Creatinine], in Blood (PMID 30551545)
- Plant Extracts inhibits the reaction [[Dietary Fats co-treated with Streptozocin] affects creatinine metabolic process], in Serum (PMID 29614383)
- Plant Extracts inhibits the reaction [[[Streptozocin co-treated with Dietary Fats] affects creatinine metabolic process] which results in increased abundance of Creatinine], in Serum (PMID 34922902)
- [Plant Preparations co-treated with Minerals co-treated with ferric oxide co-treated with Zinc Oxide] inhibits the reaction [Streptozocin affects creatinine metabolic process], in Urine (PMID 22116744)
- Quercetin inhibits the reaction [[[Streptozocin co-treated with Dietary Fats] affects creatinine metabolic process] which results in increased abundance of Creatinine], in Serum (PMID 34922902)
- Resveratrol inhibits the reaction [Streptozocin results in decreased creatinine metabolic process], in Serum (PMID 22733486, 24413998)
- Resveratrol inhibits the reaction [[Streptozocin results in decreased creatinine metabolic process] which results in increased abundance of Creatinine], in Serum (PMID 22733486, 24413998)
- Rosiglitazone inhibits the reaction [[[Streptozocin co-treated with Dietary Fats] affects creatinine metabolic process] which results in increased abundance of Creatine], in Serum (PMID 29441829)
- [sinapinic acid co-treated with Ellagic Acid] inhibits the reaction [[Streptozocin affects creatinine metabolic process] which results in increased abundance of Creatinine], in Serum (PMID 34661493)
- sinapinic acid inhibits the reaction [[Streptozocin affects creatinine metabolic process] which results in increased abundance of Creatinine], in Serum (PMID 34661493)
- Streptozocin affects creatinine metabolic process, in Urine (PMID 22116744)
- Streptozocin affects creatinine metabolic process, in Serum (PMID 29409856, 33639173, 34661493)
- Streptozocin affects creatinine metabolic process, in Plasma (PMID 29331653)
- Streptozocin affects creatinine metabolic process, in Blood (PMID 30847815)
- [Streptozocin affects creatinine metabolic process] which results in increased abundance of Creatinine, in Serum (PMID 33639173, 34661493, 35072544)
- [Streptozocin affects creatinine metabolic process] which results in increased abundance of Creatinine, in Blood (PMID 30847815)
- [Streptozocin co-treated with Dietary Fats] affects creatinine metabolic process, in Serum (PMID 29441829, 34922902, 37054934)
- [[Streptozocin co-treated with Dietary Fats] affects creatinine metabolic process] which results in increased abundance of Creatine, in Serum (PMID 29441829)
- [[Streptozocin co-treated with Dietary Fats] affects creatinine metabolic process] which results in increased abundance of Creatinine, in Serum (PMID 34922902, 37054934)
- [Streptozocin co-treated with Fructose] results in decreased creatinine metabolic process, in Blood (PMID 30551545)
- [[Streptozocin co-treated with Fructose] results in decreased creatinine metabolic process] which results in increased abundance of Creatinine, in Blood (PMID 30551545)
- Streptozocin results in decreased creatinine metabolic process, in Serum (PMID 22733486, 24413998)
- [Streptozocin results in decreased creatinine metabolic process] which results in increased abundance of Creatinine, in Serum (PMID 22733486, 24413998)
- 7-hydroxycoumarin inhibits the reaction [[Streptozocin results in increased detection of oxidative stress] which results in decreased abundance of Glutathione], in Myocardium (PMID 36650709)
- 7-hydroxycoumarin inhibits the reaction [[Streptozocin results in increased detection of oxidative stress] which results in increased abundance of Malondialdehyde], in Myocardium (PMID 36650709)
- bisacurone inhibits the reaction [[[Dietary Sugars co-treated with [Dietary Fats results in increased abundance of Streptozocin]] results in increased detection of oxidative stress] which results in increased abundance of Malondialdehyde], in Kidney (PMID 36510688)
- [bisphenol A co-treated with Streptozocin] results in increased detection of oxidative stress, in Testis (PMID 35187753)
- [[bisphenol A co-treated with Streptozocin] results in increased detection of oxidative stress] which results in increased abundance of 8-Hydroxy-2'-Deoxyguanosine, in Testis (PMID 35187753)
- bisphenol A promotes the reaction [[Streptozocin results in increased detection of oxidative stress] which results in increased abundance of Malondialdehyde], in Testis (PMID 35187753)
- Curcumin inhibits the reaction [Streptozocin results in increased detection of oxidative stress], in Pancreas (PMID 25541178)
- [Dietary Sugars co-treated with Dietary Fats co-treated with Streptozocin] results in increased detection of oxidative stress, in Kidney (PMID 36510688)
- [[Dietary Sugars co-treated with [Dietary Fats results in increased abundance of Streptozocin]] results in increased detection of oxidative stress] which results in increased abundance of Malondialdehyde, in Kidney (PMID 36510688)
- Eugenol inhibits the reaction [[Streptozocin results in increased detection of oxidative stress] which results in decreased abundance of Glutathione], in Testis (PMID 38047382)
- Eugenol inhibits the reaction [[Streptozocin results in increased detection of oxidative stress] which results in increased abundance of Malondialdehyde], in Testis (PMID 38047382)
- eupafolin inhibits the reaction [[[Streptozocin co-treated with Niacinamide] affects detection of oxidative stress] which results in decreased abundance of Glutathione], in Liver (PMID 37566541)
- eupafolin inhibits the reaction [[[Streptozocin co-treated with Niacinamide] affects detection of oxidative stress] which results in increased abundance of Thiobarbituric Acid Reactive Substances], in Liver (PMID 37566541)
- Glyburide inhibits the reaction [[[Dietary Sugars co-treated with [Dietary Fats results in increased abundance of Streptozocin]] results in increased detection of oxidative stress] which results in increased abundance of Malondialdehyde], in Kidney (PMID 36510688)
- hesperetin inhibits the reaction [[[Streptozocin co-treated with Dietary Fats] results in increased detection of oxidative stress] which results in decreased abundance of Glutathione], in Kidney (PMID 34922902)
- hesperetin inhibits the reaction [[[Streptozocin co-treated with Dietary Fats] results in increased detection of oxidative stress] which results in increased abundance of Thiobarbituric Acid Reactive Substances], in Kidney (PMID 34922902)
- Linseed Oil inhibits the reaction [[Streptozocin results in increased detection of oxidative stress] which results in increased abundance of Malondialdehyde], in Brain (PMID 25669659)
- Linseed Oil inhibits the reaction [[Streptozocin results in increased detection of oxidative stress] which results in increased abundance of Nitric Oxide], in Brain (PMID 25669659)
- Metformin inhibits the reaction [[Streptozocin results in increased detection of oxidative stress] which results in increased abundance of Malondialdehyde], in Kidney (PMID 38602238)
- Monocrotophos promotes the reaction [Streptozocin results in increased detection of oxidative stress] (PMID 24440807)
- Plant Extracts inhibits the reaction [[[Streptozocin co-treated with Dietary Fats] results in increased detection of oxidative stress] which results in decreased abundance of Glutathione], in Kidney (PMID 34922902)
- Plant Extracts inhibits the reaction [[[Streptozocin co-treated with Dietary Fats] results in increased detection of oxidative stress] which results in increased abundance of Thiobarbituric Acid Reactive Substances], in Kidney (PMID 34922902)
